# FMN regulon

Organism: Roseiflexus sp. RS-1
Source: RegPrecise 3
Regulator type: RNA regulatory element
Size: 4 genes in 2 operons
Method: comparative genomics reconstruction; positions are relative to the first gene's start codon

Regulated operons:
- ribE-ribBH. Element: AGAACCTTCGGGGCA... at -385 (score 93.1). Genes: ribE (RoseRS_0969): Riboflavin synthase alpha chain (EC 2.5.1.9); ribBH (RoseRS_0970): 3,4-dihydroxy-2-butanone 4-phosphate synthase (EC 4.1.99.12) / 6,7-dimethyl-8-ribityllumazine synthase (EC 2.5.1.9).
- ribX-ribY. Element: GCACGATCTTCGGGG... at -360 (score 97.3). Genes: ribX (RoseRS_2763): Predicted riboflavin ABC transporter, transmembrane component RibX; ribY (RoseRS_2762): Predicted riboflavin ABC transporter, substrate-binding component RibY.

Biological process: Riboflavin biosynthesis
Effector: Flavin mononucleotide
Regulator family: RF00050
Regulog: FMN - Chloroflexia
